# hydroxycyclohexanecarboxylate dehydrogenase
EC 1.1.1.166
Class: Oxidoreductases > Acting on the CH-OH group of donors > With NAD+ or NADP+ as acceptor
Systematic name: (1S,3R,4S)-3,4-dihydroxycyclohexane-1-carboxylate:NAD+ 3-oxidoreductase
Also called: dihydroxycyclohexanecarboxylate dehydrogenase; (-)t-3,t-4-dihydroxycyclohexane-c-1-carboxylate-NAD+ oxidoreductase

## Reaction
- (1S,3R,4S)-3,4-dihydroxycyclohexane-1-carboxylate + NAD+ = (1S,4S)-4-hydroxy-3-oxocyclohexane-1-carboxylate + NADH + H+

## Reactions in KEGG
- (1S,3R,4S)-3,4-Dihydroxycyclohexane-1-carboxylate + NAD+ <=> (1S,4S)-4-Hydroxy-3-oxocyclohexane-1-carboxylate + NADH + H+ (R05315)

## Substrates
- (1S,3R,4S)-3,4-dihydroxycyclohexane-1-carboxylate; NAD+

## Products
- (1S,4S)-4-hydroxy-3-oxocyclohexane-1-carboxylate; NADH; H+

## Comment
- Acts on hydroxycyclohexanecarboxylates that have an equatorial carboxy group at C-1, an axial hydroxy group at C-3 and an equatorial hydroxy or carbonyl group at C-4, including (-)-quinate and (-)-shikimate.

## History
- EC 1.1.1.166 created 1976

## References
- Whiting GC and Coggins RA. A new nicotinamide-adenine dinucleotide-dependent hydroaromatic dehydrogenase of Lactobacillus plantarum and its role in formation of (minus)t-3,t-4-dihydroxycyclohexane-c-1-carboxylate. Biochem J 141:35-42 (1974) PMID:4375976
